EC 2.4.2.28: S-methyl-5'-thioadenosine phosphorylase (BRENDA) (part 7 of 7)
Reaction: S-methyl-5'-thioadenosine + phosphate = adenine + S-methyl-5-thio-alpha-D-ribose 1-phosphate

Cloning:
- different regions of MTAN cloned into the pGBT9.BS vector and transformed into Y190 yeast cells carrying pGAD.GH or pGAD.CBL3. Expressed in Escherichia coli BL21 cells carrying a GST fusion construct. MTAN promoter-GUS construct (pBI.tMTAN) transformed into Agrobacterium tumefaciens strain GV3101 and introduced into Arabidopsis plants by the floral dip method. 35S::CFP-CBL3-Myc and 35S::YFP-MTANHA constructs introduced, either alone or in combination, into Nicotiana benthamiana leaves by Agrobacterium tumefaciens-mediated infiltration method. CBL3-GFP and MTAN-GFP chimeric genes under the control of the cauliflower mosaic virus 35S promoter (pMD.CBL3 and pMD.MTAN) transiently expressed in Allium cepa epidermal cells. Onion epidermal cells bombarded with fusion constructs CBL3-YN and MTAN-YC; Arabidopsis thaliana [Oh 2008]
- expressed in cutaneous squamous cell carcinoma cells; Homo sapiens [Alhebshi 2008]
- expressed in Drosophila melanogaster and Mus musculus; Homo sapiens [Williamson 2007]
- expressed in Escherichia coli; Pyrococcus furiosus, Mycobacterium tuberculosis [Cacciapuoti 2011, Buckoreelall 2012]
- expressed in Escherichia coli BL21(DE3) cells; Homo sapiens, Mus musculus, Brucella melitensis, Schistosoma mansoni [Fernandez-Irigoyen 2008, Kang 2014, Firestone 2017, Torini 2016]
- expressed in Escherichia coli BL21(DE3) pLysS cells; Trypanosoma brucei [Vodnala 2016]
- expressed in Escherichia coli BL21(DE3)pLysS cells; uncultured bacterium [Bartasun 2013]
- expressed in Escherichia coli BL21-CodonPlus(DE3)-RIPL cells; Homo sapiens [Guan 2013]
- expressed in Escherichia coli BL21-Gold cells; Aeropyrum pernix [Schollmeyer 2023]
- expression at a high level in Escherichia coli; Saccharolobus solfataricus [Cacciapuoti 1999]
- expression in Escherichia coli; Pyrococcus furiosus [Cacciapuoti 2004]
- expression in Escherichichia coli; Saccharolobus solfataricus [Cacciapuoti 1996]
- expression of His-tagged protein in Escherichia coli BL21(DE3) cells; Homo sapiens [Appleby 1999]
- expression of MTAP in MTAP-deleted MCF-7 breast adenocarcinoma cells results in a significant reduction of ODC activity; Saccharomyces cerevisiae [Subhi 2003]
- expression of the N-terminally His6-tagged enzyme in Escherichia coli; Homo sapiens [Singh 2006]
- from cells of patients with T-cell acute lymphoblastic leukemia, DNA sequence analysis, 9p21 chromosome, topologic map; Homo sapiens [Nobori 1996]
- functional expression in enzyme deficient cell line MCF-7; Homo sapiens [Tang 2000]
- gene MTAP, located f100 kb telomeric to the p16INK4A/CDKN2A gene on chromosome 9p21, expression in HuCCT1 and SNU308 cell lines, the enzyme expression does not affect the cells; Homo sapiens [Karikari 2005]
- into pGEX-4T3 vector and overexpressed in Escherichia coli BL21 (DE3) RIL; Arabidopsis thaliana [Park 2009]
- into the pET28a+ vector at the NdeI and HindIII sites, overexpression of the enzyme with a cleavable N-terminal His6 tag in Escherichia coli BL21 Codon+ cells; Arabidopsis thaliana [Siu 2008]
- overexpression in Escherichia coli BL21; Saccharolobus solfataricus [Cacciapuoti 2005]
- overexpression in Escherichia coli strain RB791, amino acid determination, incorrect positioning of disulfide bonds, the recombinant enzyme is less thermostable and thermophilic than the native enzyme; Saccharolobus solfataricus [Cacciapuoti 1999, Cacciapuoti 2001]
- quantitative PCR, RNA mutational analysis, analysis of methylation status of the enzymes promotor; Homo sapiens [Behrmann 2003]
- re-expression in Mel Im cell line; Homo sapiens [Behrmann 2003]
- recombinant SsMTAPII and its C262S and C259S/C261S mutant forms are expressed in Escherichia coli BL21 (lDE3) cells; Saccharolobus solfataricus [Cacciapuoti 2012]
- RRK081 embryonic stem cells, containing a gene-trap vector inserted between exon 3 and exon 4 of the mouse Mtap locus (MtaplacZ) injected into mouse blastocysts derived from C57BL/6 animals, embryos implanted in pseudopregnant females; Mus musculus [Kadariya 2009]
- the gene maps on the 9p21 chromosome, strictly linked to the tumor suppressor gene p16INK4A, functional expression in Escherichia coli strain JM105; Homo sapiens [Della Ragione 1996]
- wild-type and promotor deletion mutant, expression in HeLa cells, luciferase reporter assay; Homo sapiens [Kadariya 2002]

Purification:
- as a GST fusion form, by gel filtration; Arabidopsis thaliana [Oh 2008]
- by centrifugation and on Ni-NTA column and by gel filtration; Arabidopsis thaliana [Siu 2008]
- by ultrasonication, centrifugation, gel filtration and anion exchange chromatography, to homogeneity; Arabidopsis thaliana [Park 2009]
- Co-NTA agarose column chromatography; Schistosoma mansoni [Torini 2016]
- Fractogel EMD DEAE column chromatograph and Resource Q column chromatography; uncultured bacterium [Bartasun 2013]
- from lung; Rattus norvegicus [Garbers 1978]
- heat treatment, Ni-NTA agarose and polypropylene column chromatography; Aeropyrum pernix [Schollmeyer 2023]
- Ni-NTA column chromatography; Homo sapiens [Guan 2013]
- Ni-NTA column chromatography and Sephadex G-25 gel filtration; Trypanosoma brucei [Vodnala 2016]
- Ni-NTA resin column chromatography; Homo sapiens [Firestone 2017]
- Ni2+-Sepharose column chromatography; Homo sapiens, Mus musculus [Fernandez-Irigoyen 2008]
- nickel affinity column chromatography, and Superdex 200 gel filtration; Brucella melitensis [Kang 2014]
- on Ni-NTA column; Arabidopsis thaliana [Siu 2008]
- partial; Rattus norvegicus, Homo sapiens, Drosophila melanogaster [Pegg 1969, Garbers 1978, White 1982, Shugart 1979, Fabianowska-Majewska 1994]
- recombinant enzyme; Saccharolobus solfataricus, Pyrococcus furiosus [Cacciapuoti 1999, Cacciapuoti 2004]
- recombinant from Escherichia coli; Homo sapiens, Saccharolobus solfataricus [Della Ragione 1996, Cacciapuoti 1999, Cacciapuoti 2001, Appleby 2001]
- recombinant His-tagged enzyme from Escherichia coli; Homo sapiens [Appleby 1999]
- using heat-treatment and MTA-Sepharose chromatography; Saccharolobus solfataricus [Cacciapuoti 2012]

Renaturation:
- guanidinium chloride-induced unfolding is completely reversible; Pyrococcus furiosus [Cacciapuoti 2004]

Application:
- analysis (methylthioadenosine phosphorylase protein expression may be a predictive marker of interferon therapy resistance in patients with melanoma and disease progression); Homo sapiens [Wild 2006]
- diagnostics (methylthioadenosine phosphorylase protein expression may be a predictive marker of interferon therapy resistance in patients with melanoma and disease progression); Homo sapiens [Wild 2006]
- drug development (combination of 5'-methylthioadenosine with clinical cancer drugs 5-fluorouracil or 6-thioguanine, in the treatment of MTAP-negative tumors, may produce a significantly improved therapeutic index); Homo sapiens [Lubin 2009]
- drug development (loss of MTAP activity in a subset of chordomas suggests that this group of patients may benefit from chemoselective inhibition of the de novo purine synthesis pathway. Purine synthesis inhibitors may be considered for chordoma patients with MTAP-deficient tumours); Homo sapiens [Sommer 2010]
- drug development (potential of MTAN as target for bacterial anti-infective drug design); Escherichia coli, Vibrio harveyi [Gutierrez 2009]
- medicine (enzyme is a potential chemotherapeutic target); Homo sapiens [Appleby 1999]
- medicine (gene is linked to the important tumor suppressor gene p16INK4A, enzyme is of key importance in defining the chromosomal area homozygously deleted in a large number of human tumors, absence of enzyme activity only in malignant cells is of great value in developing selective antitumor therapeutic strategies); Homo sapiens [Della Ragione 1996]
- medicine (possibility of targeting the enzyme in the design of an enzyme-selective therapy for patients with T-cell acute lymphoblastic leukemia and other enzyme-deficient malignancies); Homo sapiens [Yu 1997]

Names used:
- 5'-deoxy-5'-methylthioadenosine phosphorylase; Saccharolobus solfataricus, Homo sapiens, Pyrococcus furiosus, Schistosoma mansoni [Appleby 2001, Kung 2005, Cacciapuoti 2011, Torini 2016]
- 5'-deoxy-5'-methylthioadenosine phosphorylase II; Saccharolobus solfataricus [Cacciapuoti 2005, Zhang 2006, Zhang 2012, Cacciapuoti 2012, Bagarolo 2015]
- 5'-deoxy-5'-methylthioadenosine:orthophosphate methylthioribosyltransferase; Homo sapiens, Mus musculus [Fernandez-Irigoyen 2008]
- 5'-methylthioadenosine nucleosidase; Escherichia coli, Arabidopsis thaliana, Vibrio harveyi [Siu 2008, Gutierrez 2009, Oh 2008, Park 2009]
- 5'-methylthioadenosine phosphorylase; Saccharolobus solfataricus, Homo sapiens, Mus musculus, Leishmania infantum, Schistosoma mansoni [Cacciapuoti 1994, Cacciapuoti 1999, Singh 2004, Evans 2004, Fernandez-Irigoyen 2008, Porcelli 1997, Guan 2013, Firestone 2017, Abid 2017, Torini 2016]
- 5'-methylthioadenosine/S-adenosylhomocysteine nucleosidase; Brucella melitensis [Kang 2014]
- 5-methylthioadenosine phosphorylase; Homo sapiens, Saccharolobus solfataricus [Singh 2006, Parker 2005, Cacciapuoti 1996]
- methylthioadenosine nucleosidase; Streptococcus pneumoniae [Luo 2008]
- methylthioadenosine phosphorylase; Pyrococcus furiosus, Homo sapiens, Mus musculus, Trypanosoma brucei, uncultured bacterium [Cacciapuoti 2004, Wild 2006, Karikari 2005, Williamson 2007, Alhebshi 2008, Miyazaki 2007, Basu 2007, Watanabe 2008, Kadariya 2009, Sommer 2010, Lubin 2009, Lv 2013, Vodnala 2016, Bistulfi 2016, Becker 2015, Bartasun 2013, Czech 2013, Amano 2022]
- MTA phosphorylase; Homo sapiens, Saccharolobus solfataricus [Lee 2004, Porcelli 1997]
- MTAN; Escherichia coli, Streptococcus pneumoniae, Vibrio harveyi, Arabidopsis thaliana, Brucella melitensis [Siu 2008, Luo 2008, Gutierrez 2009, Oh 2008, Longshaw 2010, Kang 2014]
- MTAN1; Arabidopsis thaliana [Siu 2008, Park 2009]
- MTAN2; Arabidopsis thaliana [Siu 2008, Park 2009]
- MTAP; Homo sapiens, Saccharomyces cerevisiae, Mus musculus, Saccharolobus solfataricus, Mycobacterium tuberculosis, Trypanosoma brucei, Leishmania infantum, Schistosoma mansoni, Aeropyrum pernix [Lee 2004, Singh 2004, Kung 2005, Subhi 2003, Evans 2004, Wild 2006, Singh 2006, Evans 2005, Parker 2005, Williamson 2007, Alhebshi 2008, Fernandez-Irigoyen 2008, Miyazaki 2007, Basu 2007, Watanabe 2008, Kadariya 2009, Sommer 2010, Lubin 2009, Zhang 2012, Guan 2011, Buckoreelall 2012, Guan 2013, Lv 2013, Vodnala 2016, Bistulfi 2016]
- MTAP; further papers [Becker 2015, Czech 2013, Firestone 2017, Abid 2017, Torini 2016, Schollmeyer 2023, Amano 2022]
- Mtap protein; Homo sapiens [Karikari 2005]
- MTN1; Arabidopsis thaliana [Siu 2008]
- MTN2; Arabidopsis thaliana [Siu 2008]
- PfMTAP; Pyrococcus furiosus [Cacciapuoti 2011]
- RSFP; uncultured bacterium [Bartasun 2013]
- Rv0535; Mycobacterium tuberculosis [Buckoreelall 2012]
- SsMTAP; Saccharolobus solfataricus [Appleby 2001]
- SsMTAP II; Saccharolobus solfataricus [Zhang 2012]
- SsMTAPII; Saccharolobus solfataricus [Cacciapuoti 2005, Zhang 2006, Bagarolo 2015]
- SSO2343 (locus name); Saccharolobus solfataricus [Zhang 2012, Bagarolo 2015]

References:
[Pegg 1969] Pegg, A.E.; Williams-Ashman, H.G. Phosphate-stimulated breakdown of 5'-methylthioadenosine by rat ventral prostate (1969), Biochem. J., 115, 241-247.
[Garbers 1978] Garbers, D.L. Demonstration of 5'-methylthioadenosine phosphorylase activity in various rat tissues. Some properties of the enzyme from rat lung (1978), Biochim. Biophys. Acta, 523, 82-93.
[White 1982] White, M.W.; Vandenbark, A.A.; Barney, C.L.; Ferro, A.J. Structural analogs of 5'-methylthioadenosine as substrates and inhibitors of 5'-methylthioadenosine phosphorylase and as inhibitors of human lymphocyte transformation (1982), Biochem. Pharmacol., 31, 503-507.
[Shugart 1979] Shugart, L.; Tancer, M.; Moore, J. Methylthioadenosine nucleoside phosphorylase activity in Drosophila melangoaster (1979), Int. J. Biochem., 10, 901-904.
[Cacciapuoti 1994] Cacciapuoti, G.; Porcelli, M.; Bertoldo, C.; De Rosa, M.; Zappia, V. Purification and characterization of extremely thermophilic and thermostable 5'-methylthioadenosine phosphorylase from the archaeon Sulfolobus solfataricus. Purine nucleoside phosphorylase activity and evidence for intersubunit disulfide bonds (1994), J. Biol. Chem., 269, 24762-24769.
[Fabianowska-Majewska 1994] Fabianowska-Majewska, K.; Duley, J.; Fairbanks, L.; Simmonds, A.; Wasiak, T. Substrate specificity of methylthioadenosine phosphorylase from human liver (1994), Acta Biochim. Pol., 41, 391-395.
[Della Ragione 1996] Della Ragione, F.; Takabayashi, K.; Mastropietro, S.; Mercurio, C.; Oliva, A.; Russo, G.L.; Della Pietra, V.; Borriello, A.; Nobori, T.; et al. Purification and characterization of recombinant human 5'-methylthioadenosine phosphorylase: definite identification coding cDNA (1996), Biochem. Biophys. Res. Commun., 223, 514-519.
[Nobori 1996] Nobori, T.; Takabayashi, K.; Tran, P.; Orvis, L.; Batova, A.; Yu, A.L.; Carson, D.A. Genomic cloning of methylthioadenosine phosphorylase: a purine metabolic enzyme deficient in multiple different cancers (1996), Proc. Natl. Acad. Sci. USA, 93, 6203-6208.
[Yu 1997] Yu, J.; Batova, A.; Shao, L.e.; Carrera, C.J.; Yu, A.L. Presence of methylthioadenosine phosphorylase (MTAP) in hematopoietic stem/progenitor cells: its therapeutic implication for MTAP (-) malignancies (1997), Clin. Cancer Res., 3, 433-438.
[Cacciapuoti 1999] Cacciapuoti, G.; Fusco, S.; Caiazzo, N.; Zappia, V.; Porcelli, M. Heterologous expression of 5'-methylthioadenosine phosphorylase from the archaeon Sulfolobus solfataricus: characterization of the recombinant protein and involvement of disulfide bonds in thermophilicity and thermostability (1999), Protein Expr. Purif., 16, 125-135.
[Appleby 1999] Appleby, T.C.; Erion, M.D.; Ealick, S.E. The structure of human 5'-deoxy-5'-methylthioadenosine phosphorylase at 1.7 A resolution provides insights into substrate binding and catalysis (1999), Structure, 7, 629-641.
[Tang 2000] Tang, B.; Li, Y.N.; Kruger, W.D. Defects in methylthioadenosine phosphorylase are associated with but not responsible for methionine-dependent tumor cell growth (2000), Cancer Res., 60, 5543-5547.
[Cacciapuoti 2001] Cacciapuoti, G.; Servillo, L.; Moretti, M.A.; Porcelli, M. Conformational changes and stabilization induced by phosphate binding to 5'-methylthioadenosine phosphorylase from the thermophilic archaeon Sulfolobus solfataricus (2001), Extremophiles, 5, 295-302.
[Appleby 2001] Appleby, T.C.; Mathews, I.I.; Porcelli, M.; Cacciapuoti, G.; Ealick, S.E. Three-dimensional structure of a hyperthermophilic 5'-deoxy-5'-methylthioadenosine phosphorylase from Sulfolobus solfataricus (2001), J. Biol. Chem., 276, 39232-39242.
[Behrmann 2003] Behrmann, I.; Wallner, S.; Komyod, W.; Heinrich, P.C.; Schuierer, M.; Buettner, R.; Bosserhoff, A.K. Characterization of methylthioadenosin phosphorylase (MTAP) expression in malignant melanoma (2003), Am. J. Pathol., 163, 683-690.
[Kadariya 2002] Kadariya, Y.; Nishioka, J.; Nakatani, K.; Nakashima, K.; Nobori, T. Deletion of dinucleotide repeat (DELTA14 allele) in the methylthioadenosine phosphorylase (MTAP) promoter and the allelotype of MTAP promoter in the Japanese population (2002), Jpn. J. Cancer Res., 93, 369-373.
[Lee 2004] Lee, J.E.; Settembre, E.C.; Cornell, K.A.; Riscoe, M.K.; Sufrin, J.R.; Ealick, S.E.; Howell, P.L. Structural comparison of MTA phosphorylase and MTA/AdoHcy nucleosidase explains substrate preferences and identifies regions exploitable for inhibitor design (2004), Biochemistry, 43, 5159-5169.
[Singh 2004] Singh, V.; Shi, W.; Evans, G.B.; Tyler, P.C.; Furneaux, R.H.; Almo, S.C.; Schramm, V.L. Picomolar transition state analogue inhibitors of human 5'-methylthioadenosine phosphorylase and X-ray structure with MT-immucillin-A (2004), Biochemistry, 43, 9-18.
[Kung 2005] Kung, P.P.; Zehnder, L.R.; Meng, J.J.; Kupchinsky, S.W.; Skalitzky, D.J.; Johnson, M.C.; Maegley, K.A.; Ekker, A.; Kuhn, L.A.; Rose, P.W.; Bloom, L.A. Design, synthesis, and biological evaluation of novel human 5'-deoxy-5'-methylthioadenosine phosphorylase (MTAP) substrates (2005), Bioorg. Med. Chem. Lett., 15, 2829-2833.
[Cacciapuoti 2004] Cacciapuoti, G.; Moretti, M.A.; Forte, S.; Brio, A.; Camardella, L.; Zappia, V.; Porcelli, M. Methylthioadenosine phosphorylase from the archaeon Pyrococcus furiosus. Mechanism of the reaction and assignment of disulfide bonds (2004), Eur. J. Biochem., 271, 4834-4844.
[Cacciapuoti 2005] Cacciapuoti, G.; Forte, S.; Moretti, M.A.; Brio, A.; Zappia, V.; Porcelli, M. A novel hyperthermostable 5'-deoxy-5'-methylthioadenosine phosphorylase from the archaeon Sulfolobus solfataricus (2005), FEBS J., 272, 1886-1899.
[Subhi 2003] Subhi, A.L.; Diegelman, P.; Porter, C.W.; Tang, B.; Lu, Z.J.; Markham, G.D.; Kruger, W.D. Methylthioadenosine phosphorylase regulates ornithine decarboxylase by production of downstream metabolites (2003), J. Biol. Chem., 278, 49868-49873.
[Evans 2004] Evans, G.B.; Furneaux, R.H.; Schramm, V.L.; Singh, V.; Tyler, P.C. Targeting the polyamine pathway with transition-state analogue inhibitors of 5'-methylthioadenosine phosphorylase (2004), J. Med. Chem., 47, 3275-3281.
[Wild 2006] Wild, P.J.; Meyer, S.; Bataille, F.; Woenckhaus, M.; Ameres, M.; Vgt, T.; Landthaler, M.; Pauer, A.; Klinkhammer-Schalke, M.; Hofstaedter, F.; Bosserhoff, A.K. Tissue microarray analysis of methylthioadenosine phosphorylase protein expression in melanocytic skin tumors (2006), Arch. Dermatol., 142, 471-476.
[Singh 2006] Singh, V.; Schramm, V.L. Transition-state structure of human 5-methylthioadenosine phosphorylase (2006), J. Am. Chem. Soc., 128, 14691-14696.
[Evans 2005] Evans, G.B.; Furneaux, R.H.; Lenz, D.H.; Painter, G.F.; Schramm, V.L.; Singh, V.; Tyler, P.C. Second generation transition state analogue inhibitors of human 5-methylthioadenosine phosphorylase (2005), J. Med. Chem., 48, 4679-4689.
[Karikari 2005] Karikari, C.A.; Mullendore, M.; Eshleman, J.R.; Argani, P.; Leoni, L.M.; Chattopadhyay, S.; Hidalgo, M.; Maitra, A. Homozygous deletions of methylthioadenosine phosphorylase in human biliary tract cancers (2005), Mol. Cancer Ther., 4, 1860-1866.
[Parker 2005] Parker, W.B.; Allan, P.W.; Ealick, S.E.; Sorscher, E.J.; Hassan, A.E.; Silamkoti, A.V.; Fowler, A.T.; Waud, W.R.; Secrist, J.A. Design and evaluation of 5-modified nucleoside analogs as prodrugs for an E. coli purine nucleoside phosphorylase mutant (2005), Nucleosides Nucleotides Nucleic Acids, 24, 387-392.
[Cacciapuoti 1996] Cacciapuoti, G.; Porcelli, M.; Bertoldo, C.; Fusco, S.; De Rosa, M.; Zappia, V. Extremely thermophilic and thermostable 5'-methylthioadenosine phosphorylase from the archaeon Sulfolobus solfataricus. Gene cloning and amino acid sequence determination. (1996), Eur. J. Biochem., 239, 632-637.
[Siu 2008] Siu, K.K.; Lee, J.E.; Sufrin, J.R.; Moffatt, B.A.; McMillan, M.; Cornell, K.A.; Isom, C.; Howell, P.L. Molecular determinants of substrate specificity in plant 5-methylthioadenosine nucleosidases (2008), J. Mol. Biol., 378, 112-128.
[Williamson 2007] Williamson, R.E.; Darrow, K.N.; Michaud, S.; Jacobs, J.S.; Jones, M.C.; Eberl, D.F.; Maas, R.L.; Liberman, M.C.; Morton, C.C. Methylthioadenosine phosphorylase (MTAP) in hearing: gene disruption by chromosomal rearrangement in a hearing impaired individual and model organism analysis (2007), Am. J. Med. Genet. A, 143A, 1630-1639.
[Alhebshi 2008] Alhebshi, H.M.; Pant, I.; Kaur, G.; Hashim, H.; Mabruk, M.J. Methylthioadenosine phosphorylase expression in cutaneous squamous cell carcinoma (2008), Asian Pac. J. Cancer Prev., 9, 291-294.
[Fernandez-Irigoyen 2008] Fernandez-Irigoyen, J.; Santamaria, M.; Sanchez-Quiles, V.; Latasa, M.U.; Santamaria, E.; Munoz, J.; Sanchez Del Pino, M.M.; Valero, M.L.; Prieto, J.; Avila, M.A.; Corrales, F.J. Redox regulation of methylthioadenosine phosphorylase in liver cells: molecular mechanism and functional implications (2008), Biochem. J., 411, 457-465.
[Miyazaki 2007] Miyazaki, S.; Nishioka, J.; Shiraishi, T.; Matsumine, A.; Uchida, A.; Nobori, T. Methylthioadenosine phosphorylase deficiency in Japanese osteosarcoma patients (2007), Int. J. Oncol., 31, 1069-1076.
[Basu 2007] Basu, I.; Cordovano, G.; Das, I.; Belbin, T.J.; Guha, C.; Schramm, V.L. A transition state analogue of 5-methylthioadenosine phosphorylase induces apoptosis in head and neck cancers (2007), J. Biol. Chem., 282, 21477-21486.
[Watanabe 2008] Watanabe, F.; Takao, M.; Inoue, K.; Nishioka, J.; Nobori, T.; Shiraishi, T.; Kaneda, M.; Sakai, T.; Yada, I.; Shimpo, H. Immunohistochemical diagnosis of methylthioadenosine phosphorylase (MTAP) deficiency in non-small cell lung carcinoma (2008), Lung Cancer, 63, 39-44.
[Luo 2008] Luo, M.; Schramm, V.L. Ribosyl geometry in the transition state of Streptococcus pneumoniae methylthioadenosine nucleosidase from the 3'-2H kinetic isotope effect (2008), J. Am. Chem. Soc., 130, 11617-11619.
[Gutierrez 2009] Gutierrez, J.A.; Crowder, T.; Rinaldo-Matthis, A.; Ho, M.C.; Almo, S.C.; Schramm, V.L. Transition state analogs of 5'-methylthioadenosine nucleosidase disrupt quorum sensing (2009), Nat. Chem. Biol., 5, 251-257.
[Oh 2008] Oh, S.I.; Park, J.; Yoon, S.; Kim, Y.; Park, S.; Ryu, M.; Nam, M.J.; Ok, S.H.; Kim, J.K.; Shin, J.S.; Kim, K.N. The Arabidopsis calcium sensor calcineurin B-like 3 inhibits the 5'-methylthioadenosine nucleosidase in a calcium-dependent manner (2008), Plant Physiol., 148, 1883-1896.
[Park 2009] Park, E.Y.; Choi, W.S.; Oh, S.I.; Kim, K.N.; Shin, J.S.; Song, H.K. Biochemical and structural characterization of 5-methylthioadenosine nucleosidases from Arabidopsis thaliana (2009), Biochem. Biophys. Res. Commun., 381, 619-624.
[Kadariya 2009] Kadariya, Y.; Yin, B.; Tang, B.; Shinton, S.A.; Quinlivan, E.P.; Hua, X.; Klein-Szanto, A.; Al-Saleem, T.I.; Bassing, C.H.; Hardy, R.R.; Kruger, W.D. Mice heterozygous for germ-line mutations in methylthioadenosine phosphorylase (MTAP) die prematurely of T-cell lymphoma (2009), Cancer Res., 69, 5961-5969.
[Sommer 2010] Sommer, J.; Itani, D.M.; Homlar, K.C.; Keedy, V.L.; Halpern, J.L.; Holt, G.E.; Schwartz, H.S.; Coffin, C.M.; Kelley, M.J.; Cates, J.M. Methylthioadenosine phosphorylase and activated insulin-like growth factor-1 receptor/insulin receptor: potential therapeutic targets in chordoma (2010), J. Pathol., 220, 608-617.
[Lubin 2009] Lubin, M.; Lubin, A. Selective killing of tumors deficient in methylthioadenosine phosphorylase: a novel strategy (2009), PLoS ONE, 4, e5735.
[Longshaw 2010] Longshaw, A.I.; Adanitsch, F.; Gutierrez, J.A.; Evans, G.B.; Tyler, P.C.; Schramm, V.L. Design and synthesis of potent sulfur-free transition state analogue inhibitors of 5'-methylthioadenosine nucleosidase and 5'-methylthioadenosine phosphorylase (2010), J. Med. Chem., 53, 6730-6746.
[Zhang 2006] Zhang, Y.; Porcelli, M.; Cacciapuoti, G.; Ealick, S.E. The crystal structure of 5-deoxy-5-methylthioadenosine phosphorylase II from Sulfolobus solfataricus, a thermophilic enzyme stabilized by intramolecular disulfide bonds (2006), J. Mol. Biol., 357, 252-262.
[Zhang 2012] Zhang, Y.; Zwart, P.H.; Ealick, S.E. A corrected space group for Sulfolobus sulfataricus 5'-deoxy-5'-methylthioadenosine phosphorylase II (2012), Acta Crystallogr. Sect. D, 68, 249-252.
[Guan 2011] Guan, R.; Ho, M.C.; Brenowitz, M.; Tyler, P.C.; Evans, G.B.; Almo, S.C.; Schramm, V.L. Entropy-driven binding of picomolar transition state analogue inhibitors to human 5-methylthioadenosine phosphorylase (2011), Biochemistry, 50, 10408-10417.
[Cacciapuoti 2011] Cacciapuoti, G.; Marabotti, A.; Fuccio, F.; Porcelli, M. Unraveling the structural and functional differences between purine nucleoside phosphorylase and 5-deoxy-5-methylthioadenosine phosphorylase from the archaeon Pyrococcus furiosus (2011), Biochim. Biophys. Acta, 1814, 1358-1366.
[Cacciapuoti 2012] Cacciapuoti, G.; Fuccio, F.; Petraccone, L.; Del Vecchio, P.; Porcelli, M. Role of disulfide bonds in conformational stability and folding of 5-deoxy-5-methylthioadenosine phosphorylase II from the hyperthermophilic archaeon Sulfolobus solfataricus (2012), Biochim. Biophys. Acta, 1824, 1136-1143.
[Buckoreelall 2012] Buckoreelall, K.; Sun, Y.; Hobrath, J.V.; Wilson, L.; Parker, W.B. Identification of Rv0535 as methylthioadenosine phosphorylase from Mycobacterium tuberculosis (2012), Tuberculosis, 92, 139-147.
[Porcelli 1997] Porcelli, M.; Cacciapuoti, G.; Fusco, S.; Massa, R.; d'Ambrosio, G.; Bertoldo, C.; De Rosa, M.; Zappia, V. Non-thermal effects of microwaves on proteins: thermophilic enzymes as model system (1997), FEBS Lett., 402, 102-106.
[Kang 2014] Kang, X.; Zhao, Y.; Jiang, D.; Li, X.; Wang, X.; Wu, Y.; Chen, Z.; Zhang, X.C. Crystal structure and biochemical studies of Brucella melitensis 5-methylthioadenosine/S-adenosylhomocysteine nucleosidase (2014), Biochem. Biophys. Res. Commun., 446, 965-970.
[Bagarolo 2015] Bagarolo, M.L.; Porcelli, M.; Martino, E.; Feller, G.; Cacciapuoti, G. Multiple disulfide bridges modulate conformational stability and flexibility in hyperthermophilic archaeal purine nucleoside phosphorylase (2015), Biochim. Biophys. Acta, 1854, 1458-1465.
[Guan 2013] Guan, R.; Tyler, P.C.; Evans, G.B.; Schramm, V.L. Thermodynamic analysis of transition-state features in picomolar inhibitors of human 5'-methylthioadenosine phosphorylase (2013), Biochemistry, 52, 8313-8322.
[Lv 2013] Lv, X.; Zhang, Y.; Rao, S.; Su, D.; Feng, D.; Wang, M.; Li, X.; Li, D.; Guo, H.; Zuo, X.; Xia, M.; Ouyang, H.; Ling, W.; Qiu, J. Association between rs10118757(A/G) in methylthioadenosine phosphorylase gene and coronary artery disease in Chinese Hans (2013), Gene, 526, 344-346.
[Vodnala 2016] Vodnala, M.; Ranjbarian, F.; Pavlova, A.; de Koning, H.P.; Hofer, A. Trypanosoma brucei methylthioadenosine phosphorylase protects the parasite from the antitrypanosomal effect of deoxyadenosine: implications for the pharmacology of adenosine antimetabolites (2016), J. Biol. Chem., 291, 11717-11726.
[Bistulfi 2016] Bistulfi, G.; Affronti, H.C.; Foster, B.A.; Karasik, E.; Gillard, B.; Morrison, C.; Mohler, J.; Phillips, J.G.; Smiraglia, D.J. The essential role of methylthioadenosine phosphorylase in prostate cancer (2016), Oncotarget, 7, 14380-14393.
[Becker 2015] Becker, A.P.; Scapulatempo-Neto, C.; Menezes, W.P.; Clara, C.; Machado, H.R.; Oliveira, R.S.; Neder, L.; Reis, R.M. Expression of methylthioadenosine phosphorylase (MTAP) in pilocytic astrocytomas (2015), Pathobiology, 82, 84-89.
[Bartasun 2013] Bartasun, P.; Cieslinski, H.; Bujacz, A.; Wierzbicka-Wos, A.; Kur, J. A study on the interaction of rhodamine B with methylthioadenosine phosphorylase protein sourced from an antarctic soil metagenomic library (2013), PLoS ONE, 8, e55697.
[Czech 2013] Czech, B.; Dettmer, K.; Valletta, D.; Saugspier, M.; Koch, A.; Stevens, A.P.; Thasler, W.E.; Mueller, M.; Oefner, P.J.; Bosserhoff, A.K.; Hellerbrand, C. Expression and function of methylthioadenosine phosphorylase in chronic liver disease (2013), PLoS ONE, 8, e80703.
[Firestone 2017] Firestone, R.S.; Cameron, S.A.; Karp, J.M.; Arcus, V.L.; Schramm, V.L. Heat capacity changes for transition-state analogue binding and catalysis with human 5'-methylthioadenosine phosphorylase (2017), ACS Chem. Biol., 12, 464-473 .
[Abid 2017] Abid, H.; Harigua-Souiai, E.; Mejri, T.; Barhoumi, M.; Guizani, I. Leishmania infantum 5'-methylthioadenosine phosphorylase presents relevant structural divergence to constitute a potential drug target (2017), BMC Struct. Biol., 17, 9-9 .
[Torini 2016] Torini, J.R.; Brandao-Neto, J.; DeMarco, R.; Pereira, H.D. Crystal structure of Schistosoma mansoni adenosine phosphorylase/5'-methylthioadenosine phosphorylase and its importance on adenosine salvage pathway (2016), PLoS Negl. Trop. Dis., 10, e0005178 .
[Schollmeyer 2023] Schollmeyer, J.; Waldburger, S.; Njo, K.; Yehia, H.; Kurreck, A.; Neubauer, P.; Riedel, S.L. Bioprocess development to produce a hyperthermostable S-methyl-5'-thioadenosine phosphorylase in Escherichia coli (2023), Biotechnol. Bioeng., 120, 3322-3334.
[Amano 2022] Amano, Y.; Matsubara, D.; Kihara, A.; Nishino, H.; Mori, Y.; Niki, T. Expression and localisation of methylthioadenosine phosphorylase (MTAP) in oral squamous cell carcinoma and their significance in epithelial-to-mesenchymal transition (2022), Pathology, 54, 294-301.